Possible Homo sapiens genes, matched automatically to the figure's text: TNF, FAS, TRADD, FADD, TRAF2, TOMM22, TAX1BP1, CASP10, CASP8, BID, BAX, BAD, CASP9, CASP3

Caption: EBV miRNAs Control Cell ApoptosisDeath receptors Fas, tumor necrosis factor-related apoptosis-inducing ligand receptors (TRAIL-R), and tumor necrosis factor receptors (TNF-R) form death-inducing signaling complex (DISC) upon interacting with their ligands, consequently inducing the caspase cascade. Caspase-8 activation causes the cleavage of BID to tBID, which initiates the mitochondria-mediated intrinsic apoptosis pathway. EBV miRNAs regulate intrinsic apoptosis mainly through their gene-regulatory function. EBV miRNAs can repress the expression of pro-apoptotic proteins (BAD, BIM, TOMM22, BID, PUMA, and CASP3). One viral miRNA, miR-BART15-3p, is found to inhibit the expression of anti-apoptotic proteins (BRUCE and TAX1BP1). BAD, Bcl-2-associated death promoter; BAX, Bcl-2-associated X protein; Bcl-2, B cell lymphoma 2; Bcl-xL, B cell lymphoma-extra large; BID, the BH3-interacting domain death agonist; BIM, Bcl-2-interacting mediator of cell death; BRUCE, BIR repeat-containing ubiquitin-conjugating enzyme; FADD, Fas-associated protein with death domain; PUMA, p53 upregulated modulator of apoptosis; RIP, receptor-interacting protein; TAX1BP1, Tax1-binding protein 1; tBID, truncated BID; TOMM22, translocase of outer mitochondrial membrane 22; TRADD, TNFR1-associated death domain protein; TRAF2, TNF-R-associated factor 2.
Paper: The Function and Therapeutic Potential of Epstein-Barr Virus-Encoded MicroRNAs in Cancer. Man Wang, et al. Mol Ther Nucleic Acids. 2019 Sep 6;17:657-668. PMC6698931, Figure 1
Pathway figure: The Function and Therapeutic Potential of Epstein-Barr Virus-Encoded MicroRNAs in Cancer.
